Olfr1043 (MGI:MGI:3030877)
Organism: Mus musculus
Type: Gene Ontology causal activity model

Annotated activities:
- Or5al7 acts causally upstream of or within sensory perception of smell [sequence alignment: PMID 14611657]
- Or5al7 acts causally upstream of or within G protein-coupled receptor signaling pathway [sequence alignment: PMID 14611657]
- Or5al7 has olfactory receptor activity [sequence alignment: PMID 14611657]
Other statements:
- Or5al7 (located in membrane) [sequence alignment: PMID 14611657]